Olfr1339 (MGI:MGI:3031173)
GO-CAM causal activity model. Organism: Mus musculus.

Annotated activities:
- Or13p5 acts causally upstream of or within sensory perception of smell [sequence alignment: PMID 14611657]
- Or13p5 acts causally upstream of or within G protein-coupled receptor signaling pathway [sequence alignment: PMID 14611657]
- Or13p5 has olfactory receptor activity [sequence alignment: PMID 14611657]
Other statements:
- Or13p5 (located in membrane) [sequence alignment: PMID 14611657]